microRNA: hsa-miR-19a-5p
Species: Mus musculus
Database: miRTarBase
Content: experimentally tested microRNA to target interactions; genes are those of the organism named

Weak evidence from HITS-CLIP聽, PMID 24038734 (2):
- P2ry1 (purinergic receptor P2Y, G-protein coupled 1)
- Zxda (zinc finger, X-linked, duplicated A)
